# ovomucoid
KEGG ortholog K23614
Symbol: SPIK7

Functional classification
KEGG Orthology (KO) > Brite Hierarchies > Protein families: metabolism > Peptidases and inhibitors
Peptidases and inhibitors > Peptidase inhibitors > Family I1: Kazal family

Cross-references
GO: 0004867

References
Catterall JF et al. Primary sequence of ovomucoid messenger RNA as determined from cloned complementary DNA. J Cell Biol 87:480-7 (1980) PMID:7430252
